D-alanine biosynthesis in Escherichia coli (strain K12)

Class: Amino-acid biosynthesis

Sub-pathway: D-alanine from L-alanine
Step 1 of 1: Alanine racemase, biosynthetic, gene alr (b4053), UniProt P0A6B4, EC 5.1.1.1
  L-alanine = D-alanine [RHEA:20249] PMID:18434499
  Cofactors: pyridoxal 5'-phosphate
  Function: Catalyzes the interconversion of L-alanine and D-alanine. Provides the D-alanine required for cell wall biosynthesis.
  Evidence for the pathway: experimental (PMID:18434499)
